# ARHGDIB
Type: protein
Organism: Homo sapiens
Identifier: P52566
Protein name: Rho GDP-dissociation inhibitor 2

Curated causal relations that act on it:
1. RNF128 (E3 ubiquitin-protein ligase RNF128) stabilizes ARHGDIB by polyubiquitination.
  Evidence (PMID 17114425; Homo sapiens, JURKAT cell): We found that RhoGDIα and RhoGDIβ are ubiquitin E3 substrates of GRAIL. GRAIL uses nonlysine 48-ubiquitin linkage in polyubiquitinating RhoGDI. GRAIL was subsequently demonstrated to bind and ubiquitinate RhoGDI, although GRAIL-mediated ubiquitination of RhoGDI did not result in proteosomal degradation. Our data suggest that ubiquitination of RhoGDI by GRAIL does not result in proteolytic degradation. In fact, GRAIL activity appeared to increase RhoGDI stability.
2. MAP3K20 (Mitogen-activated protein kinase kinase kinase 20) down-regulates the activity of ARHGDIB by phosphorylation.
  Evidence (PMID 19272173; Homo sapiens): In the present study, we provide evidence that ZAK serves as a RhoGDIbeta kinase, and demonstrate the phosphorylation of RhoGDIbeta by ZAK in vitro, as well as the physical association between ZAK and RhoGDIbeta. These two proteins could negatively regulate one another such that ZAK suppresses RhoGDIbeta functions through phosphorylation and RhoGDIbeta counteracts the effects of ZAK by physical interaction.
3. PRKCA (Protein kinase C alpha type) down-regulates ARHGDIB by phosphorylation at Ser31 (YKPPPQKsLKELQEM).
  Evidence (PMID 22469974; Homo sapiens): These results reveal a mechanism of downregulation of rhogdi2 activity through pkc-mediated phosphorylation of ser31.
4. SRC (Proto-oncogene tyrosine-protein kinase Src) acts, with unknown effect, on ARHGDIB by phosphorylation at Tyr153 (YGPRPEEyEFLTPVE), Tyr24 (ELDSKLNyKPPPQKS).
  Evidence (PMID 19321744; Homo sapiens): Studies confirmed that activated src kinase binds and phosphorylates rhogdi2 in vitro and vivo. Mutagenesis revealed that tyr-153 and, to a lesser degree, tyr-24 were the primary src phosphorylation sites. Phosphorylation decreased the amount of rac1 in rhogdi2 complexes and increased rhogdi2 association with cell membranes.